Identification of the key flavonoid and lipid synthesis proteins in the pulp of two sea buckthorn cultivars at different developmental stages
Identification of the key flavonoid and lipid synthesis proteins in the pulp of two sea buckthorn cultivars at different developmental stages. Wei Du, et al. BMC Plant Biol. 2022;22:299. PMC9205118, F8

Comparison of key proteins in the triacylglycerol synthesis pathway between SJ and XE cultivars at different berry developmental stages. The pattern under each enzyme is representative of the ratio of the protein content between SJ and XE. Left: XE 30 DAF/SJ 30 DAF, middle XE 50 DAF/SJ 50 DAF, right: XE 70 DAF/SJ 70 DAF. This graph was modified from a KEGG map (ko00561) []

Text mining of the figure suggests these Homo sapiens genes: POLL, POLI, LPA, PC, DGAT1
